# LL-diaminopimelate aminotransferase
KEGG ortholog K10206
EC: 2.6.1.83

Reactions catalysed:
- LL-2,6-Diaminoheptanedioate + 2-Oxoglutarate <=> 2,3,4,5-Tetrahydrodipicolinate + L-Glutamate + H2O (R07613)

Pathways:
- Lysine biosynthesis (map00300)
- Metabolic pathways (map01100)
- Biosynthesis of secondary metabolites (map01110)
- Biosynthesis of amino acids (map01230)

Modules:
- Lysine biosynthesis, DAP aminotransferase pathway, aspartate => lysine (M00527)

Functional classification:
- KEGG Orthology (KO) > Brite Hierarchies > Protein families: metabolism > Amino acid related enzymes
- Enzymes > 2. Transferases > 2.6  Transferring nitrogenous groups > 2.6.1  Transaminases > 2.6.1.83  LL-diaminopimelate aminotransferase
- Amino acid related enzymes > Aminotransferase (transaminase) > Class I

Genes in model organisms:
- Arabidopsis thaliana (thale cress): ALD1, AGD2
- Oryza sativa japonica (Japanese rice): ALD1, AGD2
- Synechocystis sp. PCC 6803: aspC, sll0480

Cross-references:
- COG: COG0436
- GO: 0010285

References:
- Hudson AO et al. An LL-diaminopimelate aminotransferase defines a novel variant of the lysine biosynthesis pathway in plants. Plant Physiol 140:292-301 (2006) doi:10.1104/pp.105.072629
- Hudson AO et al. Biochemical and phylogenetic characterization of a novel diaminopimelate biosynthesis pathway in prokaryotes identifies a diverged form of LL-diaminopimelate aminotransferase. J Bacteriol 190:3256-63 (2008) doi:10.1128/JB.01381-07
- Liu Y et al. Methanococci use the diaminopimelate aminotransferase (DapL) pathway for lysine biosynthesis. J Bacteriol 192:3304-10 (2010) doi:10.1128/JB.00172-10
